Neuronal AP-3 Adaptor complex, sigma3b variant
Organism: Mus musculus
Complex Portal accession: CPX-5148
Also called: AP-3 complex; beta3B-AP-3 complex; AP-3 complex, sigma3b variant; Adaptor protein complex 3; beta3B-AP-3 complex, sigma3b variant; Brain-specific AP-3 complex
Assembly: Heterotetramer

Adaptor complex that links clathrin to the membrane surface of synaptic endosomal vesicles and is required for their sorting, vesiculation and recycling.

Properties: Member of the adaptor protein (AP) complex family, which includes AP-1, AP-2, AP-3, AP-4 and AP-5 complex. All AP complexes are made of four different types of adaptin chains: one small sigma chain; one medium mu chain; and two large chains, a beta and gamma in AP-1, alpha in AP-2, delta in AP-3, epsilon in AP-4 and zeta in AP-5. AP complexes also share similar structure, constituted of an 90 × 70 × 70 A globular core or head flanked by two approximately 30 A globular appendages or ears. The stalk or hinge that joins the head to the ears is thought to be flexible because the disposition of the ears with respect to the head can vary.

Gene Ontology: clathrin-coated vesicle cargo loading, AP-3-mediated (GO:0035654); AP-3 adaptor complex (GO:0030123); clathrin binding (GO:0030276); early endosome (GO:0005769); cargo adaptor activity (GO:0140312); synaptic vesicle coating (GO:0016183); synaptic vesicle recycling (GO:0036465)

Components:
1. Ap3d1 (AP-3 complex subunit delta-1, UniProt O54774), 1 copy
2. Ap3s2 (AP-3 complex subunit sigma-2, UniProt Q8BSZ2), 1 copy
3. Ap3m2 (AP-3 complex subunit mu-2, UniProt Q8R2R9), 1 copy
4. Ap3b2 (AP-3 complex subunit beta-2, UniProt Q9JME5), 1 copy

Evidence: biological system reconstruction evidence based on inference from background scientific knowledge used in manual assertion (ECO:0005547)
References: PMID 19497727, PMID 23247405, PMID 10611976, PMID 15537701